Curated chemical-gene interactions, Comparative Toxicogenomics Database
Organism: Sus scrofa

Effects on cell and tissue processes:
- [deoxynivalenol affects regulation of cellular metabolic process] which results in increased abundance of the compound, in Intestinal Mucosa, Cell Line (PMID 35307453)

Compound: Uridine Diphosphate Glucuronic Acid (MeSH D014535)
